an omega-hydroxy fatty acid
===========================

SwissLipids class SLM:000389429.
Parent class: Hydroxy fatty acids
Formula: C2H3O3R
ChEBI: CHEBI:76307
Lipid structures in the class: 1